Candidate Homo sapiens genes, from OCR of the figure and alias matching: LRP5, LRP6, CTNNB1

Caption: Canonical Wnt signaling and bone remodeling. T2DM patients present a greater amount of sclerostin, which blocks the Wnt pathway and inhibits osteoblastogenesis. Lrp lipoprotein receptor-related protein(Adapted from Canalis et al. [])
Paper: The impact of type 2 diabetes on bone metabolism. Claudia Pinheiro Sanches, et al. Diabetol Metab Syndr. 2017;9:85. PMC5649056, F3
Pathway figure: Canonical Wnt signaling and bone remodeling
